CCNC: pathway-derived functional interactions
Reactome functional interaction network. Organism: Homo sapiens.

- CCNC acts on [catalysis] SMAD2, SMAD3, SMAD4.
- CCNC acts on and is inhibited (-) by [activation, inhibition] TGFB1, TNF, WNT1, WNT10B.
- CCNC inhibits (-) and is acted on by [activation, inhibition, same reaction] CEBPA.
- CCNC is acted on by [activation] AJUBA.
- CCNC is acted on by [expression control] BRCA1, TAF1.
- CCNC is functionally linked, without direction, to [same complex, same reaction, shared input] CREBBP, HELZ2, MED1, NCOA1, NCOA2, NCOA6, RXRA.
- CCNC is functionally linked, without direction, to [same complex, shared input] ASH2L, CDK8, DPY30, EP300, FAM120B, H3-3A, H3C1, H3C15, H4C1, KAT2B, KDM6A, KMT2D, MAML1, MAML2, MAML3, MED10, MED12, MED13, MED14, MED15, MED16, MED17, MED20, MED23, MED24, MED25, MED26, MED27, MED30, MED31, MED4, MED6, MED7, MED8, NCOA3, NCOA4, NOTCH1, PAGR1, PAXIP1, PPARG, PPARGC1A, PPARGC1B, RBBP5, RBPJ, SNW1, THRAP3, WDR5.
- CCNC is functionally linked, without direction, to [same complex] CDK19, MED11, MED13L, MED18, MED19, MED21, MED22, MED28, MED29, MED9.
- CCNC is functionally linked, without direction, to [same reaction] CARM1, CCND3, CDK4, CEBPB, CHD9, EBF1, PPARA, SMARCD3, TBL1X, TBL1XR1, TGS1.
- CCNC is functionally linked, without direction, to [shared input] FABP4, HDAC3, NCOR1, NCOR2.
- CCNC is inhibited by (-) [inhibition] CDK5.